Transport systems of one family in the Transporter Classification Database (Holins).

Mycobacteriophage Ms6 Gp5 holin of 124 aas and 1 N-terminal TMS (of the DUF2746/Pha00327 family) (Catalão et al. 2011).
Example: Gp5 holin of Mycobacteriophage Ms6 [Actinobacteria]
Protein: Q9G046 - Gp5 - Mycobacterium phage Ms6 - 1 TMS

Gp32 of Mycobacteriophage Che12 of 108 aas and 1 TMS.
Example: Gp32 of Mycobacerial phage Che12 [Actinobacteria]
Protein: Q1A0I5 - Gp32 - Mycobacterium phage Che12 - 1 TMS

Putative holin of 110 aas and 1 N-terminal TMS.
Example: Putative holin of Leifsonii xyli [Actinobacteria]
Protein: Q6AH54 - Phage-related protein - Leifsonia xyli subsp. xyli (strain CTCB07) - 1 TMS

Putative holin of 117 aas and 1 TMS, Gp33
Example: Gp33 of Mycobacterial phage DS6A [Actinobacterial virus]
Protein: G8I4E3 - Gp33 - Mycobacterium phage DS6A - 1 TMS

Putative holin of 129 aas and 1 TMS
Example: Putative holin of Gordonia sihwensis [Actinobacteria]
Protein: L7LGX2 - Uncharacterized protein - Gordonia sihwensis NBRC 108236 - 1 TMS

Putative holin of 157 aas and 1 TMS
Example: Holin of Acinomyces turicensis [Actinobacteria]
Protein: K0YNF2 - Uncharacterized protein - Actinomyces turicensis ACS-279-V-Col4 - 1 TMS

Putative holin of 146 aas and 1 TMS, Gp26
Example: Gp26 of Tsukamurella phage TPA2 [Actiniobacterial virus]
Protein: F1B2P7 - Uncharacterized protein - Tsukamurella phage TPA2 - 1 TMS

Putative holin of 145 aas and 1 TMS
Example: Holin of Gordonia phage GTE5 [Actinobacterial virus]
Protein: Q2TLS6 - Putative uncharacterized protein - Gordonia phage GTE5 - 1 TMS

Putative holin of 139 aas and 1 TMS
Example: Holin of Gordonia sihwensis [Actinobacteria]
Protein: L7LM36 - Uncharacterized protein - Gordonia sihwensis NBRC 108236 - 1 TMS

Putative holin of 122 aas and 1 TMS
Example: Holin of Segniliparus rugosus [Actinobacteria]
Protein: E5XRS0 - Uncharacterized protein - Segniliparus rugosus ATCC BAA-974 - 1 TMS

Putative holin of 117 aas and 1 TMS
Example: Hoin of Rhodocuccus opacus [Actinobacteria]
Protein: K8XXP6 - Uncharacterized protein - Rhodococcus opacus M213 - 1 TMS

Putative holin of 173 aas and 1 TMS
Example: Holin of Corynebacterium callunae [Actinobacteria]
Protein: M1UUA7 - Uncharacterized protein - Corynebacterium callunae DSM 20147 - 1 TMS

Putative holin of 140 aas and 1 TMS
Example: Holin of Corynebacterium aurimucosum (Corynebacterium nigricans) [Actinobacteria]
Protein: C3PIA8 - Putative membrane protein - Corynebacterium aurimucosum (strain ATCC 700975 / DSM 44827 / CN-1) - 1 TMS

Putative holin of 118 aas and 1 TMS
Example: Holin of Corynebacterium pyruviciproducens [Actinobacteria]
Protein: S2Z2A6 - Uncharacterized protein - Corynebacterium pyruviciproducens ATCC BAA-1742

This is The Actinobacterial Phage Holin (APH) Family (TC 1.E.57).